O-1-Alk-1-enyl-2-acyl-sn-glycero-3-phosphoethanolamine + CMP <=> 1-Alkenyl-2-acylglycerol + CDP-ethanolamine
KEGG reaction R07384

[Equation]
O-1-Alk-1-enyl-2-acyl-sn-glycero-3-phosphoethanolamine + CMP <=> 1-Alkenyl-2-acylglycerol + CDP-ethanolamine

[Compounds]
CMP (C00055, C9H14N3O8P)
CDP-ethanolamine (C00570, C11H20N4O11P2)
1-Alkenyl-2-acylglycerol (C03454, C6H8O4R2)
O-1-Alk-1-enyl-2-acyl-sn-glycero-3-phosphoethanolamine (C04756, C8H14NO7PR2)

[Substrate-product pairs]
CMP / CDP-ethanolamine (RC00002)
1-Alkenyl-2-acylglycerol / O-1-Alk-1-enyl-2-acyl-sn-glycero-3-phosphoethanolamine (RC00017)

[Pathways]
Ether lipid metabolism (map00565)
Metabolic pathways (map01100)

[Enzymes]
ethanolaminephosphotransferase (EC 2.7.8.1)

[Orthologs]
ethanolaminephosphotransferase (EPT1, K00993): human SELENOI; budding yeast EPT1; Arabidopsis AAPT1, AAPT2
choline/ethanolamine phosphotransferase (CEPT1, K13644): human CEPT1

[Cross-references]
RHEA: 36218
